SMAD6 (Homo sapiens): relations recorded in PhosphoSitePlus

SMAD6 has its phosphorylation controlled by PRKX [PMID 16491121].